A logical model

, NF_kB, AR_ERG, mTORC1}; level 1 if active inputs are exactly {ERG, FOS, GLI, NF_kB, TCF, mTORC1}; level 1 if active inputs are exactly {ERG, FOS, GLI, NF_kB, TCF, AR_ERG, mTORC1}; level 1 if active inputs are exactly {ERG, FOS, GLI, NF_kB, SHH, mTORC1}; level 1 if active inputs are exactly {ERG, FOS, GLI, NF_kB, SHH, AR_ERG, mTORC1}; level 1 if active inputs are exactly {ERG, FOS, GLI, NF_kB, SHH, TCF, mTORC1}; level 1 if active inputs are exactly {ERG, FOS, GLI, NF_kB, SHH, TCF, AR_ERG, mTORC1}; level 1 if active inputs are exactly {ERG, FOS, JUN, mTORC1}; level 1 if active inputs are exactly {ERG, FOS, JUN, AR_ERG, mTORC1}; level 1 if active inputs are exactly {ERG, FOS, JUN, TCF, mTORC1}; level 1 if active inputs are exactly {ERG, FOS, JUN, TCF, AR_ERG, mTORC1}; level 1 if active inputs are exactly {ERG, FOS, JUN, SHH, mTORC1}; level 1 if active inputs are exactly {ERG, FOS, JUN, SHH, AR_ERG, mTORC1}; level 1 if active inputs are exactly {ERG, FOS, JUN, SHH, TCF, mTORC1}; level 1 if active inputs are exactly {ERG, FOS, JUN, SHH, TCF, AR_ERG, mTORC1}; level 1 if active inputs are exactly {ERG, FOS, JUN, NF_kB, mTORC1}; level 1 if active inputs are exactly {ERG, FOS, JUN, NF_kB, AR_ERG, mTORC1}; level 1 if active inputs are exactly {ERG, FOS, JUN, NF_kB, TCF, mTORC1}; level 1 if active inputs are exactly {ERG, FOS, JUN, NF_kB, TCF, AR_ERG, mTORC1}; level 1 if active inputs are exactly {ERG, FOS, JUN, NF_kB, SHH, mTORC1}; level 1 if active inputs are exactly {ERG, FOS, JUN, NF_kB, SHH, AR_ERG, mTORC1}; level 1 if active inputs are exactly {ERG, FOS, JUN, NF_kB, SHH, TCF, mTORC1}; level 1 if active inputs are exactly {ERG, FOS, JUN, NF_kB, SHH, TCF, AR_ERG, mTORC1}; level 1 if active inputs are exactly {ERG, FOS, JUN, GLI, mTORC1}; level 1 if active inputs are exactly {ERG, FOS, JUN, GLI, AR_ERG, mTORC1}; level 1 if active inputs are exactly {ERG, FOS, JUN, GLI, TCF, mTORC1}; level 1 if active inputs are exactly {ERG, FOS, JUN, GLI, TCF, AR_ERG, mTORC1}; level 1 if active inputs are exactly {ERG, FOS, JUN, GLI, SHH, mTORC1}; level 1 if active inputs are exactly {ERG, FOS, JUN, GLI, SHH, AR_ERG, mTORC1}; level 1 if active inputs are exactly {ERG, FOS, JUN, GLI, SHH, TCF, mTORC1}; level 1 if active inputs are exactly {ERG, FOS, JUN, GLI, SHH, TCF, AR_ERG, mTORC1}; level 1 if active inputs are exactly {ERG, FOS, JUN, GLI, NF_kB, mTORC1}; level 1 if active inputs are exactly {ERG, FOS, JUN, GLI, NF_kB, AR_ERG, mTORC1}; level 1 if active inputs are exactly {ERG, FOS, JUN, GLI, NF_kB, TCF, mTORC1}; level 1 if active inputs are exactly {ERG, FOS, JUN, GLI, NF_kB, TCF, AR_ERG, mTORC1}; level 1 if active inputs are exactly {ERG, FOS, JUN, GLI, NF_kB, SHH, mTORC1}; level 1 if active inputs are exactly {ERG, FOS, JUN, GLI, NF_kB, SHH, AR_ERG, mTORC1}; level 1 if active inputs are exactly {ERG, FOS, JUN, GLI, NF_kB, SHH, TCF, mTORC1}; level 1 if active inputs are exactly {ERG, FOS, JUN, GLI, NF_kB, SHH, TCF, AR_ERG, mTORC1}; level 1 if active inputs are exactly {ERG, ERK, mTORC1}; level 1 if active inputs are exactly {ERG, ERK, AR_ERG, mTORC1}; level 1 if active inputs are exactly {ERG, ERK, TCF, mTORC1}; level 1 if active inputs are exactly {ERG, ERK, TCF, AR_ERG, mTORC1}; level 1 if active inputs are exactly {ERG, ERK, SHH, mTORC1}; level 1 if active inputs are exactly {ERG, ERK, SHH, AR_ERG, mTORC1}; level 1 if active inputs are exactly {ERG, ERK, SHH, TCF, mTORC1}; level 1 if active inputs are exactly {ERG, ERK, SHH, TCF, AR_ERG, mTORC1}; level 1 if active inputs are exactly {ERG, ERK, NF_kB, mTORC1}; level 1 if active inputs are exactly {ERG, ERK, NF_kB, AR_ERG, mTORC1}; level 1 if active inputs are exactly {ERG, ERK, NF_kB, TCF, mTORC1}; level 1 if active inputs are exactly {ERG, ERK, NF_kB, TCF, AR_ERG, mTORC1}; level 1 if active inputs are exactly {ERG, ERK, NF_kB, SHH, mTORC1}; level 1 if active inputs are exactly {ERG, ERK, NF_kB, SHH, AR_ERG, mTORC1}; level 1 if active inputs are exactly {ERG, ERK, NF_kB, SHH, TCF, mTORC1}; level 1 if active inputs are exactly {ERG, ERK, NF_kB, SHH, TCF, AR_ERG, mTORC1}; level 1 if active inputs are exactly {ERG, ERK, GLI, mTORC1}; level 1 if active inputs are exactly {ERG, ERK, GLI, AR_ERG, mTORC1}; level 1 if active inputs are exactly {ERG, ERK, GLI, TCF, mTORC1}; level 1 if active inputs are exactly {ERG, ERK, GLI, TCF, AR_ERG, mTORC1}; level 1 if active inputs are exactly {ERG, ERK, GLI, SHH, mTORC1}; level 1 if active inputs are exactly {ERG, ERK, GLI, SHH, AR_ERG, mTORC1}; level 1 if active inputs are exactly {ERG, ERK, GLI, SHH, TCF, mTORC1}; level 1 if active inputs are exactly {ERG, ERK, GLI, SHH, TCF, AR_ERG, mTORC1}; level 1 if active inputs are exactly {ERG, ERK, GLI, NF_kB, mTORC1}; level 1 if active inputs are exactly {ERG, ERK, GLI, NF_kB, AR_ERG, mTORC1}; level 1 if active inputs are exactly {ERG, ERK, GLI, NF_kB, TCF, mTORC1}; level 1 if active inputs are exactly {ERG, ERK, GLI, NF_kB, TCF, AR_ERG, mTORC1}; level 1 if active inputs are exactly {ERG, ERK, GLI, NF_kB, SHH, mTORC1}; level 1 if active inputs are exactly {ERG, ERK, GLI, NF_kB, SHH, AR_ERG, mTORC1}; level 1 if active inputs are exactly {ERG, ERK, GLI, NF_kB, SHH, TCF, mTORC1}; level 1 if active inputs are exactly {ERG, ERK, GLI, NF_kB, SHH, TCF, AR_ERG, mTORC1}; level 1 if active inputs are exactly {ERG, ERK, JUN, mTORC1}; level 1 if active inputs are exactly {ERG, ERK, JUN, AR_ERG, mTORC1}; level 1 if active inputs are exactly {ERG, ERK, JUN, TCF, mTORC1}; level 1 if active inputs are exactly {ERG, ERK, JUN, TCF, AR_ERG, mTORC1}; level 1 if active inputs are exactly {ERG, ERK, JUN, SHH, mTORC1}; level 1 if active inputs are exactly {ERG, ERK, JUN, SHH, AR_ERG, mTORC1}; level 1 if active inputs are exactly {ERG, ERK, JUN, SHH, TCF, mTORC1}; level 1 if active inputs are exactly {ERG, ERK, JUN, SHH, TCF, AR_ERG, mTORC1}; level 1 if active inputs are exactly {ERG, ERK, JUN, NF_kB, mTORC1}; level 1 if active inputs are exactly {ERG, ERK, JUN, NF_kB, AR_ERG, mTORC1}; level 1 if active inputs are exactly {ERG, ERK, JUN, NF_kB, TCF, mTORC1}; level 1 if active inputs are exactly {ERG, ERK, JUN, NF_kB, TCF, AR_ERG, mTORC1}; level 1 if active inputs are exactly {ERG, ERK, JUN, NF_kB, SHH, mTORC1}; level 1 if active inputs are exactly {ERG, ERK, JUN, NF_kB, SHH, AR_ERG, mTORC1}; level 1 if active inputs are exactly {ERG, ERK, JUN, NF_kB, SHH, TCF, mTORC1}; level 1 if active inputs are exactly {ERG, ERK, JUN, NF_kB, SHH, TCF, AR_ERG, mTORC1}; level 1 if active inputs are exactly {ERG, ERK, JUN, GLI, mTORC1}; level 1 if active inputs are exactly {ERG, ERK, JUN, GLI, AR_ERG, mTORC1}; level 1 if active inputs are exactly {ERG, ERK, JUN, GLI, TCF, mTORC1}; level 1 if active inputs are exactly {ERG, ERK, JUN, GLI, TCF, AR_ERG, mTORC1}; level 1 if active inputs are exactly {ERG, ERK, JUN, GLI, SHH, mTORC1}; level 1 if active inputs are exactly {ERG, ERK, JUN, GLI, SHH, AR_ERG, mTORC1}; level 1 if active inputs are exactly {ERG, ERK, JUN, GLI, SHH, TCF, mTORC1}; level 1 if active inputs are exactly {ERG, ERK, JUN, GLI, SHH, TCF, AR_ERG, mTORC1}; level 1 if active inputs are exactly {ERG, ERK, JUN, GLI, NF_kB, mTORC1}; level 1 if active inputs are exactly {ERG, ERK, JUN, GLI, NF_kB, AR_ERG, mTORC1}; level 1 if active inputs are exactly {ERG, ERK, JUN, GLI, NF_kB, TCF, mTORC1}; level 1 if active inputs are exactly {ERG, ERK, JUN, GLI, NF_kB, TCF, AR_ERG, mTORC1}; level 1 if active inputs are exactly {ERG, ERK, JUN, GLI, NF_kB, SHH, mTORC1}; level 1 if active inputs are exactly {ERG, ERK, JUN, GLI, NF_kB, SHH, AR_ERG, mTORC1}; level 1 if active inputs are exactly {ERG, ERK, JUN, GLI, NF_kB, SHH, TCF, mTORC1}; level 1 if active inputs are exactly {ERG, ERK, JUN, GLI, NF_kB, SHH, TCF, AR_ERG, mTORC1}; level 1 if active inputs are exactly {ERG, ERK, FOS, mTORC1}; level 1 if active inputs are exactly {ERG, ERK, FOS, AR_ERG, mTORC1}; level 1 if active inputs are exactly {ERG, ERK, FOS, TCF, mTORC1}; level 1 if active inputs are exactly {ERG, ERK, FOS, TCF, AR_ERG, mTORC1}; level 1 if active inputs are exactly {ERG, ERK, FOS, SHH, mTORC1}; level 1 if active inputs are exactly {ERG, ERK, FOS, SHH, AR_ERG, mTORC1}; level 1 if active inputs are exactly {ERG, ERK, FOS, SHH, TCF, mTORC1}; level 1 if active inputs are exactly {ERG, ERK, FOS, SHH, TCF, AR_ERG, mTORC1}; level 1 if active inputs are exactly {ERG, ERK, FOS, NF_kB, mTORC1}; level 1 if active inputs are exactly {ERG, ERK, FOS, NF_kB, AR_ERG, mTORC1}; level 1 if active inputs are exactly {ERG, ERK, FOS, NF_kB, TCF, mTORC1}; level 1 if active inputs are exactly {ERG, ERK, FOS, NF_kB, TCF, AR_ERG, mTORC1}; level 1 if active inputs are exactly {ERG, ERK, FOS, NF_kB, SHH, mTORC1}; level 1 if active inputs are exactly {ERG, ERK, FOS, NF_kB, SHH, AR_ERG, mTORC1}; level 1 if active inputs are exactly {ERG, ERK, FOS, NF_kB, SHH, TCF, mTORC1}; level 1 if active inputs are exactly {ERG, ERK, FOS, NF_kB, SHH, TCF, AR_ERG, mTORC1}; level 1 if active inputs are exactly {ERG, ERK, FOS, GLI, mTORC1}; level 1 if active inputs are exactly {ERG, ERK, FOS, GLI, AR_ERG, mTORC1}; level 1 if active inputs are exactly {ERG, ERK, FOS, GLI, TCF, mTORC1}; level 1 if active inputs are exactly {ERG, ERK, FOS, GLI, TCF, AR_ERG, mTORC1}; level 1 if active inputs are exactly {ERG, ERK, FOS, GLI, SHH, mTORC1}; level 1 if active inputs are exactly {ERG, ERK, FOS, GLI, SHH, AR_ERG, mTORC1}; level 1 if active inputs are exactly {ERG, ERK, FOS, GLI, SHH, TCF, mTORC1}; level 1 if active inputs are exactly {ERG, ERK, FOS, GLI, SHH, TCF, AR_ERG, mTORC1}; level 1 if active inputs are exactly {ERG, ERK, FOS, GLI, NF_kB, mTORC1}; level 1 if active inputs are exactly {ERG, ERK, FOS, GLI, NF_kB, AR_ERG, mTORC1}; level 1 if active inputs are exactly {ERG, ERK, FOS, GLI, NF_kB, TCF, mTORC1}; level 1 if active inputs are exactly {ERG, ERK, FOS, GLI, NF_kB, TCF, AR_ERG, mTORC1}; level 1 if active inputs are exactly {ERG, ERK, FOS, GLI, NF_kB, SHH, mTORC1}; level 1 if active inputs are exactly {ERG, ERK, FOS, GLI, NF_kB, SHH, AR_ERG, mTORC1}; level 1 if active inputs are exactly {ERG, ERK, FOS, GLI, NF_kB, SHH, TCF, mTORC1}; level 1 if active inputs are exactly {ERG, ERK, FOS, GLI, NF_kB, SHH, TCF, AR_ERG, mTORC1}; level 1 if active inputs are exactly {ERG, ERK, FOS, JUN, mTORC1}; level 1 if active inputs are exactly {ERG, ERK, FOS, JUN, AR_ERG, mTORC1}; level 1 if active inputs are exactly {ERG, ERK, FOS, JUN, TCF, mTORC1}; level 1 if active inputs are exactly {ERG, ERK, FOS, JUN, TCF, AR_ERG, mTORC1}; level 1 if active inputs are exactly {ERG, ERK, FOS, JUN, SHH, mTORC1}; level 1 if active inputs are exactly {ERG, ERK, FOS, JUN, SHH, AR_ERG, mTORC1}; level 1 if active inputs are exactly {ERG, ERK, FOS, JUN, SHH, TCF, mTORC1}; level 1 if active inputs are exactly {ERG, ERK, FOS, JUN, SHH, TCF, AR_ERG, mTORC1}; level 1 if active inputs are exactly {ERG, ERK, FOS, JUN, NF_kB, mTORC1}; level 1 if active inputs are exactly {ERG, ERK, FOS, JUN, NF_kB, AR_ERG, mTORC1}; level 1 if active inputs are exactly {ERG, ERK, FOS, JUN, NF_kB, TCF, mTORC1}; level 1 if active inputs are exactly {ERG, ERK, FOS, JUN, NF_kB, TCF, AR_ERG, mTORC1}; level 1 if active inputs are exactly {ERG, ERK, FOS, JUN, NF_kB, SHH, mTORC1}; level 1 if active inputs are exactly {ERG, ERK, FOS, JUN, NF_kB, SHH, AR_ERG, mTORC1}; level 1 if active inputs are exactly {ERG, ERK, FOS, JUN, NF_kB, SHH, TCF, mTORC1}; level 1 if active inputs are exactly {ERG, ERK, FOS, JUN, NF_kB, SHH, TCF, AR_ERG, mTORC1}; level 1 if active inputs are exactly {ERG, ERK, FOS, JUN, GLI, mTORC1}; level 1 if active inputs are exactly {ERG, ERK, FOS, JUN, GLI, AR_ERG, mTORC1}; level 1 if active inputs are exactly {ERG, ERK, FOS, JUN, GLI, TCF, mTORC1}; level 1 if active inputs are exactly {ERG, ERK, FOS, JUN, GLI, TCF, AR_ERG, mTORC1}; level 1 if active inputs are exactly {ERG, ERK, FOS, JUN, GLI, SHH, mTORC1}; level 1 if active inputs are exactly {ERG, ERK, FOS, JUN, GLI, SHH, AR_ERG, mTORC1}; level 1 if active inputs are exactly {ERG, ERK, FOS, JUN, GLI, SHH, TCF, mTORC1}; level 1 if active inputs are exactly {ERG, ERK, FOS, JUN, GLI, SHH, TCF, AR_ERG, mTORC1}; level 1 if active inputs are exactly {ERG, ERK, FOS, JUN, GLI, NF_kB, mTORC1}; level 1 if active inputs are exactly {ERG, ERK, FOS, JUN, GLI, NF_kB, AR_ERG, mTORC1}; level 1 if active inputs are exactly {ERG, ERK, FOS, JUN, GLI, NF_kB, TCF, mTORC1}; level 1 if active inputs are exactly {ERG, ERK, FOS, JUN, GLI, NF_kB, TCF, AR_ERG, mTORC1}; level 1 if active inputs are exactly {ERG, ERK, FOS, JUN, GLI, NF_kB, SHH, mTORC1}; level 1 if active inputs are exactly {ERG, ERK, FOS, JUN, GLI, NF_kB, SHH, AR_ERG, mTORC1}; level 1 if active inputs are exactly {ERG, ERK, FOS, JUN, GLI, NF_kB, SHH, TCF, mTORC1}; level 1 if active inputs are exactly {ERG, ERK, FOS, JUN, GLI, NF_kB, SHH, TCF, AR_ERG, mTORC1}; level 1 if active inputs are exactly {ERG, p38}; level 1 if active inputs are exactly {ERG, p38, mTORC1}; level 1 if active inputs are exactly {ERG, p38, AR_ERG}; level 1 if active inputs are exactly {ERG, p38, AR_ERG, mTORC1}; level 1 if active inputs are exactly {ERG, p38, TCF}; level 1 if active inputs are exactly {ERG, p38, TCF, mTORC1}; level 1 if active inputs are exactly {ERG, p38, TCF, AR_ERG}; level 1 if active inputs are exactly {ERG, p38, TCF, AR_ERG, mTORC1}; level 1 if active inputs are exactly {ERG, p38, SHH}; level 1 if active inputs are exactly {ERG, p38, SHH, mTORC1}; level 1 if active inputs are exactly {ERG, p38, SHH, AR_ERG}; level 1 if active inputs are exactly {ERG, p38, SHH, AR_ERG, mTORC1}; level 1 if active inputs are exactly {ERG, p38, SHH, TCF}; level 1 if active inputs are exactly {ERG, p38, SHH, TCF, mTORC1}; level 1 if active inputs are exactly {ERG, p38, SHH, TCF, AR_ERG}; level 1 if active inputs are exactly {ERG, p38, SHH, TCF, AR_ERG, mTORC1}; level 1 if active inputs are exactly {ERG, NF_kB, p38}; level 1 if active inputs are exactly {ERG, NF_kB, p38, mTORC1}; level 1 if active inputs are exactly {ERG, NF_kB, p38, AR_ERG}; level 1 if active inputs are exactly {ERG, NF_kB, p38, AR_ERG, mTORC1}; level 1 if active inputs are exactly {ERG, NF_kB, p38, TCF}; level 1 if active inputs are exactly {ERG, NF_kB, p38, TCF, mTORC1}; level 1 if active inputs are exactly {ERG, NF_kB, p38, TCF, AR_ERG}; level 1 if active inputs are exactly {ERG, NF_kB, p38, TCF, AR_ERG, mTORC1}; level 1 if active inputs are exactly {ERG, NF_kB, p38, SHH}; level 1 if active inputs are exactly {ERG, NF_kB, p38, SHH, mTORC1}; level 1 if active inputs are exactly {ERG, NF_kB, p38, SHH, AR_ERG}; level 1 if active inputs are exactly {ERG, NF_kB, p38, SHH, AR_ERG, mTORC1}; level 1 if active inputs are exactly {ERG, NF_kB, p38, SHH, TCF}; level 1 if active inputs are exactly {ERG, NF_kB, p38, SHH, TCF, mTORC1}; level 1 if active inputs are exactly {ERG, NF_kB, p38, SHH, TCF, AR_ERG}; level 1 if active inputs are exactly {ERG, NF_kB, p38, SHH, TCF, AR_ERG, mTORC1}; level 1 if active inputs are exactly {ERG, GLI, p38}; level 1 if active inputs are exactly {ERG, GLI, p38, mTORC1}; level 1 if active inputs are exactly {ERG, GLI, p38, AR_ERG}; level 1 if active inputs are exactly {ERG, GLI, p38, AR_ERG, mTORC1}; level 1 if active inputs are exactly {ERG, GLI, p38, TCF}; level 1 if active inputs are exactly {ERG, GLI, p38, TCF, mTORC1}; level 1 if active inputs are exactly {ERG, GLI, p38, TCF, AR_ERG}; level 1 if active inputs are exactly {ERG, GLI, p38, TCF, AR_ERG, mTORC1}; level 1 if active inputs are exactly {ERG, GLI, p38, SHH}; level 1 if active inputs are exactly {ERG, GLI, p38, SHH, mTORC1}; level 1 if active inputs are exactly {ERG, GLI, p38, SHH, AR_ERG}; level 1 if active inputs are exactly {ERG, GLI, p38, SHH, AR_ERG, mTORC1}; level 1 if active inputs are exactly {ERG, GLI, p38, SHH, TCF}; level 1 if active inputs are exactly {ERG, GLI, p38, SHH, TCF, mTORC1}; level 1 if active inputs are exactly {ERG, GLI, p38, SHH, TCF, AR_ERG}; level 1 if active inputs are exactly {ERG, GLI, p38, SHH, TCF, AR_ERG, mTORC1}; level 1 if active inputs are exactly {ERG, GLI, NF_kB, p38}; level 1 if active inputs are exactly {ERG, GLI, NF_kB, p38, mTORC1}; level 1 if active inputs are exactly {ERG, GLI, NF_kB, p38, AR_ERG}; level 1 if active inputs are exactly {ERG, GLI, NF_kB, p38, AR_ERG, mTORC1}; level 1 if active inputs are exactly {ERG, GLI, NF_kB, p38, TCF}; level 1 if active inputs are exactly {ERG, GLI, NF_kB, p38, TCF, mTORC1}; level 1 if active inputs are exactly {ERG, GLI, NF_kB, p38, TCF, AR_ERG}; level 1 if active inputs are exactly {ERG, GLI, NF_kB, p38, TCF, AR_ERG, mTORC1}; level 1 if active inputs are exactly {ERG, GLI, NF_kB, p38, SHH}; level 1 if active inputs are exactly {ERG, GLI, NF_kB, p38, SHH, mTORC1}; level 1 if active inputs are exactly {ERG, GLI, NF_kB, p38, SHH, AR_ERG}; level 1 if active inputs are exactly {ERG, GLI, NF_kB, p38, SHH, AR_ERG, mTORC1}; level 1 if active inputs are exactly {ERG, GLI, NF_kB, p38, SHH, TCF}; level 1 if active inputs are exactly {ERG, GLI, NF_kB, p38, SHH, TCF, mTORC1}; level 1 if active inputs are exactly {ERG, GLI, NF_kB, p38, SHH, TCF, AR_ERG}; level 1 if active inputs are exactly {ERG, GLI, NF_kB, p38, SHH, TCF, AR_ERG, mTORC1}; level 1 if active inputs are exactly {ERG, JUN, p38}; level 1 if active inputs are exactly {ERG, JUN, p38, mTORC1}; level 1 if active inputs are exactly {ERG, JUN, p38, AR_ERG}; level 1 if active inputs are exactly {ERG, JUN, p38, AR_ERG, mTORC1}; level 1 if active inputs are exactly {ERG, JUN, p38, TCF}; level 1 if active inputs are exactly {ERG, JUN, p38, TCF, mTORC1}; level 1 if active inputs are exactly {ERG, JUN, p38, TCF, AR_ERG}; level 1 if active inputs are exactly {ERG, JUN, p38, TCF, AR_ERG, mTORC1}; level 1 if active inputs are exactly {ERG, JUN, p38, SHH}; level 1 if active inputs are exactly {ERG, JUN, p38, SHH, mTORC1}; level 1 if active inputs are exactly {ERG, JUN, p38, SHH, AR_ERG}; level 1 if active inputs are exactly {ERG, JUN, p38, SHH, AR_ERG, mTORC1}; level 1 if active inputs are exactly {ERG, JUN, p38, SHH, TCF}; level 1 if active inputs are exactly {ERG, JUN, p38, SHH, TCF, mTORC1}; level 1 if active inputs are exactly {ERG, JUN, p38, SHH, TCF, AR_ERG}; level 1 if active inputs are exactly {ERG, JUN, p38, SHH, TCF, AR_ERG, mTORC1}; level 1 if active inputs are exactly {ERG, JUN, NF_kB, p38}; level 1 if active inputs are exactly {ERG, JUN, NF_kB, p38, mTORC1}; level 1 if active inputs are exactly {ERG, JUN, NF_kB, p38, AR_ERG}; level 1 if active inputs are exactly {ERG, JUN, NF_kB, p38, AR_ERG, mTORC1}; level 1 if active inputs are exactly {ERG, JUN, NF_kB, p38, TCF}; level 1 if active inputs are exactly {ERG, JUN, NF_kB, p38, TCF, mTORC1}; level 1 if active inputs are exactly {ERG, JUN, NF_kB, p38, TCF, AR_ERG}; level 1 if active inputs are exactly {ERG, JUN, NF_kB, p38, TCF, AR_ERG, mTORC1}; level 1 if active inputs are exactly {ERG, JUN, NF_kB, p38, SHH}; level 1 if active inputs are exactly {ERG, JUN, NF_kB, p38, SHH, mTORC1}; level 1 if active inputs are exactly {ERG, JUN, NF_kB, p38, SHH, AR_ERG}; level 1 if active inputs are exactly {ERG, JUN, NF_kB, p38, SHH, AR_ERG, mTORC1}; level 1 if active inputs are exactly {ERG, JUN, NF_kB, p38, SHH, TCF}; level 1 if active inputs are exactly {ERG, JUN, NF_kB, p38, SHH, TCF, mTORC1}; level 1 if active inputs are exactly {ERG, JUN, NF_kB, p38, SHH, TCF, AR_ERG}; level 1 if active inputs are exactly {ERG, JUN, NF_kB, p38, SHH, TCF, AR_ERG, mTORC1}; level 1 if active inputs are exactly {ERG, JUN, GLI, p38}; level 1 if active inputs are exactly {ERG, JUN, GLI, p38, mTORC1}; level 1 if active inputs are exactly {ERG, JUN, GLI, p38, AR_ERG}; level 1 if active inputs are exactly {ERG, JUN, GLI, p38, AR_ERG, mTORC1}; level 1 if active inputs are exactly {ERG, JUN, GLI, p38, TCF}; level 1 if active inputs are exactly {ERG, JUN, GLI, p38, TCF, mTORC1}; level 1 if active inputs are exactly {ERG, JUN, GLI, p38, TCF, AR_ERG}; level 1 if active inputs are exactly {ERG, JUN, GLI, p38, TCF, AR_ERG, mTORC1}; level 1 if a

This is defaultID (GINsim logical model, repository sybila/biodivine-boolean-models). (part 6 of 16)